Curated chemical-gene interactions, Comparative Toxicogenomics Database
Organism: Homo sapiens

The compound results in decreased activity of protein:
- ABCG2 (PMID 23169446)
- PARK7 (PMID 36842454)

The compound results in increased activity of protein:
- NR1I3 (PMID 28927721)
- PPARG (PMID 20143881)

The compound binds to protein:
- ESR1 (PMID 32278787)

Interactions in context:
- the compound inhibits the reaction [Hydrocortisone results in increased activity of NR3C1 protein] (PMID 26647222)

Effects on cell and tissue processes:
- the compound results in increased positive regulation of intracellular estrogen receptor signaling pathway, in Mammary Glands, Human, Cell Line (PMID 25449125)

Compound: resmethrin (MeSH C100036)
